Receptor: Itga7
Organism: Mus musculus
Protein name: Integrin alpha-7

Ligands in cell-cell communication lists:
- Tnc (Tenascin): listed by Cain 2020, CellTalkDB, ConnectomeDB2025, LIANA mouse consensus, NicheNet v1, Skelly 2018; inferred from the human pair; predicted; PMID 26055518, 14715956
- Lama1 (Laminin subunit alpha-1): listed by Cain 2020, CellTalkDB, ConnectomeDB2025, NicheNet v1, Skelly 2018; inferred from the human pair; PMID 11278916, 16413178
- Lama2 (Laminin subunit alpha-2): listed by Cain 2020, CellTalkDB, ConnectomeDB2025, NicheNet v1, Skelly 2018; inferred from the human pair; PMID 11278916, 16413178
- Lamb1 (Laminin subunit beta-1): listed by Cain 2020, ConnectomeDB2025, NicheNet v1, Skelly 2018; inferred from the human pair; predicted; PMID 11278916, 16413178, 1839357
- Lamc1 (Laminin subunit gamma-1): listed by Cain 2020, ConnectomeDB2025, Skelly 2018; inferred from the human pair; PMID 11278916, 16413178
- Comp (Cartilage oligomeric matrix protein): listed by CellTalkDB, ConnectomeDB2025; inferred from the human pair; PMID 20019333
- Dusp18 (Dual specificity protein phosphatase 18): listed by Cain 2020, NicheNet v1
- Lamb2 (Laminin subunit beta-2): listed by ConnectomeDB2025, NicheNet v1; inferred from the human pair; predicted; PMID 16413178
- Itgb1 (Integrin beta-1): listed by NicheNet v1; predicted
- Lama5 (Laminin subunit alpha-5): listed by ConnectomeDB2025; inferred from the human pair; PMID 16413178
- Lamc3 (Laminin subunit gamma-3): listed by NicheNet v1
- Timp3 (Metalloproteinase inhibitor 3): listed by ConnectomeDB2025; inferred from the human pair; PMID 23830872
- Tnfsf13b (Tumor necrosis factor ligand superfamily member 13B): listed by NicheNet v1; predicted